Left side:
- L-methionine [L-methionine zwitterion] (outside): CHEBI:57844; formula C5H11NO2S, charge 0; SMILES CSCC[C@H]([NH3+])C(=O)[O-]
- chloride (outside): CHEBI:17996; formula Cl, charge -1; SMILES [Cl-]
- 2 x Na(+) [sodium(1+)] (outside): CHEBI:29101; formula Na, charge 1; SMILES [Na+]
Right side:
- L-methionine [L-methionine zwitterion] (inside): CHEBI:57844; formula C5H11NO2S, charge 0; SMILES CSCC[C@H]([NH3+])C(=O)[O-]
- chloride (inside): CHEBI:17996; formula Cl, charge -1; SMILES [Cl-]
- 2 x Na(+) [sodium(1+)] (inside): CHEBI:29101; formula Na, charge 1; SMILES [Na+]
Reaction SMILES (left to right): CSCC[C@H]([NH3+])C(=O)[O-].[Cl-].[Na+].[Na+]>>CSCC[C@H]([NH3+])C(=O)[O-].[Cl-].[Na+].[Na+]
Status: approved, transport across a membrane, chemically balanced.

Enzymes curated in Swiss-Prot (4 proteins, 3 organisms):
- Homo sapiens (Human): SLC6A14, Sodium- and chloride-dependent neutral and basic amino acid transporter B(0+) (Q9UN76; experimental; PMID:10446133)
- Mus musculus (Mouse): Slc6a18, Sodium-dependent neutral amino acid transporter B(0)AT3 (O88576; experimental; PMID:19478081, PMID:20377526); Slc6a14, Sodium- and chloride-dependent neutral and basic amino acid transporter B(0+) (Q9JMA9; by similarity)
- Rattus norvegicus (Rat): Slc6a18, Sodium-dependent neutral amino acid transporter B(0)AT3 (Q62687; by similarity)

Literature: PMID:10446133, PMID:11846403

These participants make up RHEA:71303: L-methionine(out) + chloride(out) + 2 Na(+)(out) = L-methionine(in) + chloride(in) + 2 Na(+)(in)
